(3R)-3-hydroxyhexadecanoyl-CoA (cpd34450) in ModelSEED biochemistry

formula C37H62N7O18P3S, charge -4, mass 1017.914; SMILES CCCCCCCCCCCCC[C@@H](O)CC(=O)SCCNC(=O)CCNC(=O)[C@H](O)C(C)(C)COP(=O)([O-])OP(=O)([O-])OC[C@H]1O[C@@H](n2cnc3c(N)ncnc32)[C@H](O)[C@@H]1OP(=O)([O-])[O-]; InChIKey DEHLMTDDPWDRDR-ODUGITAYSA-J

Synonyms: (3R)-hydroxyhexadecanoyl-CoA; (R)-3-hydroxyhexadecanoyl-CoA; (R)-3-hydroxyhexadecanoyl-CoA(4-); (R)-3-hydroxyhexadecanoyl-coenzyme A(4-); (R)-3-hydroxypalmitoyl-CoA; (R)-3-hydroxypalmitoyl-coenzyme A(4-); 3'-phosphonatoadenosine 5'-{3-[(3R)-3-hydroxy-4-({3-[(2-{[(3R)-3-hydroxyhexadecanoyl]sulfanyl}ethyl)amino]-3-oxopropyl}amino)-2,2-dimethyl-4-oxobutyl] diphosphate}

MetaCyc CPD-14920; ChEBI 74278

Formed in:
- NADPH + H+ + 3-Oxopalmitoyl-CoA <=> NADP + (3R)-3-hydroxyhexadecanoyl-CoA (rxn50947)
Consumed in:
- (3R)-3-hydroxyhexadecanoyl-CoA <=> H2O + (2E)-Hexadecenoyl-CoA (rxn50946)
- NAD + (3R)-3-hydroxyhexadecanoyl-CoA <=> NADH + H+ + 3-Oxopalmitoyl-CoA (rxn51131)